Copper Sulfate
Piaractus mesopotamicus, Comparative Toxicogenomics Database, MeSH D019327

Copper Sulfate results in decreased activity of protein:
- CAT (PMID 22796211)

Copper Sulfate results in increased expression of protein:
- MT (PMID 22796211)

Interactions in context:
- Carbon Dioxide inhibits the reaction [Copper Sulfate results in decreased activity of CAT protein] (PMID 22796211)
- Copper Sulfate inhibits the reaction [Carbon Dioxide results in decreased activity of CAT protein] (PMID 22796211)

Effects on cell and tissue processes:
- Carbon Dioxide inhibits the reaction [Copper Sulfate results in increased lipid oxidation], in Liver (PMID 22796211)
- Copper Sulfate inhibits the reaction [Carbon Dioxide results in increased lipid oxidation], in Liver (PMID 22796211)
- Copper Sulfate results in decreased lipid oxidation, in Muscle Fibers, Slow-Twitch (PMID 22796211)
- Copper Sulfate results in increased lipid oxidation, in Liver (PMID 22796211)
- Copper Sulfate results in increased lipid oxidation, in Muscle Fibers, Fast-Twitch (PMID 22796211)
- Copper Sulfate results in increased negative regulation of P-type sodium:potassium-exchanging transporter activity, in Gills (PMID 22796211)
- Carbon Dioxide inhibits the reaction [Copper Sulfate results in increased positive regulation of catalase activity], in Liver (PMID 22796211)
- Carbon Dioxide promotes the reaction [Copper Sulfate results in decreased positive regulation of catalase activity], in Muscle Fibers, Fast-Twitch (PMID 22796211)
- Copper Sulfate inhibits the reaction [Carbon Dioxide results in increased positive regulation of catalase activity], in Liver (PMID 22796211)
- Copper Sulfate promotes the reaction [Carbon Dioxide results in decreased positive regulation of catalase activity], in Muscle Fibers, Fast-Twitch (PMID 22796211)
- Copper Sulfate results in decreased positive regulation of catalase activity, in Liver (PMID 22796211)
- Copper Sulfate results in decreased positive regulation of catalase activity, in Muscle Fibers, Slow-Twitch (PMID 22796211)
- Copper Sulfate results in decreased positive regulation of catalase activity, in Muscle Fibers, Fast-Twitch (PMID 22796211)
- Carbon Dioxide inhibits the reaction [Copper Sulfate results in decreased positive regulation of glutathione peroxidase activity], in Liver (PMID 22796211)
- Copper Sulfate inhibits the reaction [Carbon Dioxide results in decreased positive regulation of glutathione peroxidase activity], in Liver (PMID 22796211)
- Copper Sulfate results in decreased positive regulation of glutathione peroxidase activity, in Liver (PMID 22796211)
- Copper Sulfate results in decreased positive regulation of glutathione peroxidase activity, in Muscle Fibers, Fast-Twitch (PMID 22796211)
- Copper Sulfate results in decreased positive regulation of superoxide dismutase activity, in Muscle Fibers, Slow-Twitch (PMID 22796211)
- Copper Sulfate results in decreased positive regulation of superoxide dismutase activity, in Muscle Fibers, Fast-Twitch (PMID 22796211)
- Copper Sulfate results in increased positive regulation of superoxide dismutase activity, in Liver (PMID 22796211)
